Gpr68, G protein-coupled receptor 68 (Rattus norvegicus)
========================================================

Lipid-related gene in the LIPID MAPS Proteome Database (LMP013375). Gene ID 314386. UniProt D3ZSW1.

Alternate names: ovarian cancer G-protein coupled receptor 1;
Map Location: 6q32
Similarity: Belongs to the G-protein coupled receptor 1 family
Reactome pathways: Class A/1 (Rhodopsin-like receptors); G alpha (q) signalling events; GPCR downstream signaling; GPCR ligand binding; Gastrin-CREB signalling pathway via PKC and MAPK; Signal Transduction; Signaling by GPCR
GO function: G-protein coupled receptor activity (IEA)
GO component: integral component of membrane (IEA)
Domains: GPCR, rhodopsin-like, 7TM; G protein-coupled receptor, rhodopsin-like; OGR1 sphingosylphosphorylcholine receptor